quinol:ferricytochrome-c oxidoreductase
KEGG reaction R13224

Equation:
Hydroquinone + 2 Ferricytochrome c <=> Quinone + 2 Ferrocytochrome c + 2 H+

Compounds:
H+ (C00080, H)
Ferricytochrome c (C00125, C42H44FeN8O8S2R4)
Ferrocytochrome c (C00126, C42H44FeN8O8S2R4)
Quinone (C15602)
Hydroquinone (C15603)

Pathways:
Metabolic pathways (map01100)

Modules:
Cytochrome bc1 complex respiratory unit (M00151)

Enzymes:
quinol---cytochrome-c reductase (EC 7.1.1.8)
